Target family: Protein kinase G (PKG) family
Class: enzyme

Members:
Protein kinase G (PKG) 1: PRKG1 (protein kinase cGMP-dependent 1)
Protein kinase G (PKG) 2: PRKG2 (protein kinase cGMP-dependent 2)